MNXR144129: 4-hydroxylamino-2,6-dinitrotoluene 3-C-glucosyltransferase

Reaction: UDP (MNXM1102128) + 4-hydroxylamino-2,6-dinitrotoluene-3C-beta-D-glucoside (MNXM14764) + H2O (WATER) = UDP-alpha-D-glucose (MNXM1364019) + 4-hydroxylamino-2,6-dinitrotoluene (MNXM1803)
Not balanced or not checked.
EC numbers: 2.4.1

The same reaction in each source database:
- MetaCyc RXN-9749 (4-hydroxylamino-2,6-dinitrotoluene 3-C-glucosyltransferase): UDP-alpha-D-glucose + 4-hydroxylamino-2,6-dinitrotoluene => 4-hydroxylamino-2,6-dinitrotoluene 3C-glucoside + UDP + H2O
